Organism: Mus musculus
Source: UbiBrowser, known E3 ligase substrates

Substrates (2):
- Prkacb (protein kinase, cAMP dependent, catalytic, beta): PMID 33724554
- Rnf216 (ring finger protein 216): PMID 22199232

E3 family: RING
E3 ubiquitin ligase: Rnf216 (ring finger protein 216)
